A compound

## Properties
  Formula: C15H11ClF3NO4
  Exact mass: 361.0329
  Mol weight: 361.70

## Classification
  Pesticides > Pesticides > Herbicides > Diphenyl ether herbicide

This compound is Oxyfluorfen.
KEGG compound C18881

## Cross-references
  CAS: 42874-03-3
  PubChem: 124489553
